EC 3.1.3.7, 3'(2'),5'-bisphosphate nucleotidase (SABIO-RK enzyme)
Other names: adenosine-3'(2'),5'-bisphosphate 3'(2')-phosphohydrolase; phosphoadenylate 3'-nucleotidase; 3'-phosphoadenylylsulfate 3'-phosphatase; phosphoadenylate 3'-nucleotidase; 3'(2'),5'-bisphosphonucleoside 3'(2')-phosphohydrolase
Class: Hydrolases > Acting on ester bonds > Phosphoric monoester hydrolases

Reactions measured:
- H2O + Adenosine 3',5'-bisphosphate <-> Phosphate + AMP
- H2O + 3'-Phosphoadenylyl sulfate <-> Phosphate + Adenylylsulfate
- H2O + 1D-myo-Inositol 1,4-bisphosphate <-> Phosphate + myo-Inositol 4-phosphate
- H2O + D-Fructose 1,6-bisphosphate <-> Phosphate + D-Fructose 6-phosphate
- H2O + 1D-myo-Inositol 1,3,4-trisphosphate <-> Phosphate + D-myo-Inositol 3,4-bisphosphate
- H2O + Adenosine 2',5'-bisphosphate <-> Phosphate + AMP